SCML4
Organism: Homo sapiens
Identifier: Q8N228
Protein name: Sex comb on midleg-like protein 4

Regulation collected from pathway and interaction resources:
1. FOXP3 (Forkhead box protein P3) regulates transcription of SCML4 [HTRIdb; PMID 20554955]

Intercellular roles and location: intracellular